Automatic matches of the figure's words to Homo sapiens gene names (unchecked): MT-CO1, LTA, LTB, PGD, IL13RA1, STAT6, PGF
Automatic matches of the figure's words to Mus musculus gene names (unchecked): 15S, Lta, Ltb, Pgd, Il13ra1, Stat6, Pgf, lt, Lx

Caption: Arachidonic acid metabolic pathways and the role of IL-13. The prostaglandin pathway (red), the leukotriene pathway (blue), and the lipoxin pathway (green). PGE2 has inhibitory effects on leukotriene production including inhibition of 5-LO translocation from the cytoplasm to the nucleus and abrogation of leukotriene synthesis []. IL-13 down-regulates PGE2 both directly and indirectly through effects on PGES and COX-2. IL-13 also induces 15-LO that is correlated with asthma severity. IL-13 induction of 15-LO stimulates formation of 15-HETE and a metabolite of this enhances MUC5AC expression in human airway epithelial cells.
Paper: Interleukin-13 Signaling and Its Role in Asthma. Efren L Rael, et al. World Allergy Organ J. 2011 Mar;4(3):54-64. PMC3651056, F2
Pathway figure: Arachidonic acid metabolic pathways and the role of IL-13
